Pathway figure: Genetic medicine with LNPs in solid cancer(A) Multiple modalities have been delivered to solid cancers using LNPs with diverse nucleic acid cargos
Paper: Advances in lipid nanoparticles delivering genetic medicines for solid cancers. Fan Yang, et al. Mol Ther Nucleic Acids. 2026 Mar 12;37(1). PMC12906012, F3
Possible Homo sapiens genes, matched automatically to the figure's text: DROSHA, XPO5, TLR9, TLR7, TLR8, TLR3

Caption: Genetic medicine with LNPs in solid cancer(A) Multiple modalities have been delivered to solid cancers using LNPs with diverse nucleic acid cargos. These include small non-coding RNAs, such as miRNAs and siRNAs, or encoding nucleic acids, such as pDNA, mRNA, or srRNA, to express anti-cancer transgenes. (B) Gene Silencing: Tumor cells (brown) can be targeted to elicit anti-tumor effects through suppression or inactivation of cancer-promoting genes. Endogenous RNAi pathways: RNAi effectors, such as miRNA mimics or siRNAs, trigger the endogenous RNAi pathway and enter the pathway at the primary miRNA (Pri-miRNA) or mature miRNA stages, respectively. The miRNA mimics/siRNAs lead to the degradation of a complementary mRNA sequence, resulting in the suppression of a cancer-promoting gene. CRISPR-Cas: CRISPR-Cas technology can be used to inactive cancer-promoting genes. An expressed nuclease, Cas9, combined with a synthetic small-guide RNA (sgRNA), targets Cas9 to a complementary gene sequence, resulting in DNA cleavage. This cleavage activates error-prone repair, leading to the insertion of deleterious mutations (red insert), thereby inactivating the oncogene. (C) PRR sensing: Immunogenic nucleic-acid cargo can stimulate innate immune pathways in immune cells (blue) through pathogen recognition receptors (PRRs). CpG motifs present in pDNA are detected by Toll-like receptor-9 (TLR-9), while intrinsic features of srRNA are detected through TLR-3, -7, or -8, as well as RIG-1. The detection of these pathogen-associated molecular patterns (PAMPs) in pDNA and srRNA activates signaling pathways that induce the production and secretion of IFNs, resulting in immune stimulation in the tumor environment and the generation of an immunologically “hot” tumor. (D) Cytokines: Cytokines can be expressed in immune cells (blue: IL-12, IL-7, IL-23, IL-15, OX40L, IL-21, IFN36γ) to remodel the TME by enhancing the infiltration of proinflammatory and cytotoxic immune cells into the tumor environment. Furthermore, these cytokines can improve CPI sensitivity by increasing immune infiltrates into the tumor environment, as well as by upregulating PD-1/PD-L1 factors that can be targeted with CPIs. (E) Receptors: T-cell receptors (OX40 or CD137) can be expressed in T-cells (blue) and subsequently activated by antibody agonists (αOX40 or αCD137), resulting in immune activation within the tumor environment. (F) CAR: Expression of chimeric antigen receptors (CARs) on the surface of immune cells (blue) allows binding of the CAR to a cancer surface marker (brown), leading to the secretion of cytotoxic and immune stimulation factors (IFN-γ, perforin, granzyme B) and resulting in cancer cell death. (G) Organ Factory: Organs (i.e., liver; light red panel) can be used to produce and secrete antibodies or bispecific antibodies (BITES) that enter the circulation, bind a cancer surface marker and an immune cell receptor, and activate cytotoxic immune mechanisms.miRNA, microRNA; siRNA, small interfering RNA; pDNA, plasmid DNA; mRNA, messenger RNA; srRNA, self-replicating RNA; CSE, conserved sequence element; ORF, open reading frame; PolyA, transcription signal; Poly(A), polyadenylation tail; NSP1-4, non-structural protein 1-4; RdRp, RNA-dependent RNA polymerase; TLR, Toll-like receptor; RIG-I, retinoic acid-inducible gene I; IFN, interferon; CPI, check point inhibitor; TME, tumor microenvironment; sgRNA, small-guide RNA
